# SMURF2 (SMAD specific E3 ubiquitin protein ligase 2)

Organism: Homo sapiens
Source: PhosphoSitePlus regulatory sites

Modified sites with a known effect (10):
- K26 sumoylation: LCAKNLVkKDFFRLP | domain C2 | process: carcinogenesis, inhibited; cell growth, inhibited; signaling pathway regulation | PMID 26679521; 28423498
- K119 ubiquitylation: YQRLDLCkLGPNDND | function: protein degradation; ubiquitination | process: cell differentiation, induced | PMID 31076633
- R232 monomethylation: DPRLAERrVRSQRHR | function: protein degradation | PMID 26126536
- R234 dimethylation: RLAERRVrSQRHRNY | function: protein degradation | PMID 26126536
- R237 monomethylation: ERRVRSQrHRNYMSR | function: protein degradation | PMID 26126536
- R239 dimethylation: RVRSQRHrNYMSRTH | function: protein degradation | PMID 26126536
- T249 phosphorylation: MSRTHLHtPPDLPEG | function: ubiquitination | process: carcinogenesis, inhibited; signaling pathway regulation | note: induces TGFBR1 ubiquitination and degradation, thus regulating the TGF-?-SMAD2/3 pathway | PMID 35017630
- K369 sumoylation: CLTVPRYkRDLVQKL | process: carcinogenesis, inhibited; cell growth, inhibited; signaling pathway regulation | PMID 26679521; 28423498
- S384 phosphorylation: KILRQELsQQQPQAG | function: molecular association, regulation; enzymatic activity, induced | process: DNA repair, altered | protein binding: RNF20 (induced) | note: DNA repair delayed, | PMID 33097595
- K734 ubiquitylation: SYEKLYEkLLTAIEE | domain HECT | function: enzymatic activity, induced | process: cell motility, induced; signaling pathway regulation | note: regulates TGF-beta signaling pathway (TGF-beta activity and biological effects), induces SMURF2 transthiolation | PMID 26435193

Protein type: EC 6.3.2.-; EC 6.3.2.19; Ligase; UBIQUITIN LIGASE; Ubiquitin conjugating system; Ubiquitin ligase
UniProt: Q9HAU4
